SynGO synapse annotation of Fbxo45
GO-CAM causal activity model. Organism: Mus musculus.
Rationale: Fbxo45 is enriched in synaptic fractions. Fbxo45 immunoreactivity colocalizes with a presynaptic marker, VGlut1, and a postsynaptic marker, PSD-95 in both pre- and postsynaptic structures of excitatory hippocampal neurons in culture. Analyses using immunoelectron microscopy revealed expression of Fbxo45 (brain region not specified). 25/4/2017 Pim - "Cytosol" was infered from the observation that Fbxo45 does not associate with recognizable intracellular structures and the absence of membrane-targeting domains in the Fbxo45 protein.. Experimental description: Fig. 3A/B: immunoblot analysis of Fbxo45 in adult **mice** is shown. Fig. 3C: "immunocytochemistry of primary cultured **rat** hippocampal neurons expressing Fbxo45 is shown." Fig. 3D: Immuno-EM on froze brain sections, **mouse** (see below) 25/4/2017 Pim - Contacted the authors asking for species of tissue used in Fig 3D. The authors answered: "Dear Dr. Pim van Nierop, Thank you for asking. I'm Hirobumi Tada, first author in JBC paper. We used mouse in the EM study. Sincerely yours, Hirobumi Tada " Since the highest resolution data is obtianed with *mouse* species. I propose to annotate the mouse protein.
Gene products: Fbxo45

Annotated activities:
1. activity of Fbxo45 [cell-based assay, confocal microscopy, electron microscopy, immunodetection assay: PMID 19996097]
   occurs in: presynaptic cytosol (part of glutamatergic synapse (part of hippocampal formation)) [PMID 19996097]